Organism: Homo sapiens
Source: UniProt tissue, tissue

Members (2):
- GRM2, TRAPPC6B

Category: Different regions of the adult brain